Type: protein
Organism: Homo sapiens

Curated causal relations that act on it:
TLE1 (Transducin-like enhancer protein 1) up-regulates the activity of [this protein] by binding.
  Evidence (PMID 12441302; in vitro): Biochemical and mutational analysis shows that the Six domain of both SIX3 and [this protein] strongly interact with the QD domain of TLE1 and AES. TLE1 over-expression induces an enlargement of the eye field and reinforcesSIX3/[this protein] capability of initiating retina formation

TLE5 (TLE family member 5) down-regulates the activity of [this protein] by binding.
  Evidence (PMID 12441302; in vitro): Biochemical and mutational analysis shows that the Six domain of both SIX3 and [this protein] strongly interact with the QD domain of TLE1 and AES. AES abrogates SIX3- and [this protein]-induced phenotypes

Regulated entity: SIX6
Identifier: O95475
Protein name: Homeobox protein SIX6